D-alanine biosynthesis in Escherichia coli O157:H7

Class: Amino-acid biosynthesis

Sub-pathway: D-alanine from L-alanine
Step 1 of 1: Alanine racemase, biosynthetic, gene alr (Z5651), UniProt Q8X5V2, EC 5.1.1.1
  L-alanine = D-alanine [RHEA:20249]
  Cofactors: pyridoxal 5'-phosphate
  Function: Catalyzes the interconversion of L-alanine and D-alanine. Provides the D-alanine required for cell wall biosynthesis (By similarity).
